Caption: The inflammatory portfolio in RA (rheumatoid arthritis) synovium and impaired metabolic processes. Legend: IL-2,6,17,15, Interleukin-2,6,17,15; CD4, cluster of differentiation 4; Th1,7, T-helper cells; FLS, fibroblast-like synoviocytes; TNF-α, tumor necrosis factor alpha; ROS, reactive oxygen species; IL-1ß, interleukin-1 beta; ATP, adenosine triphosphate; TCA, tricarboxylic acid cycle; α-KG, alpha-ketoglutaric acid; G6PD, glucose-6 phosphate dehydrogenase; PPP, pentose phosphate pathway; FAS, fatty acid synthase; CoA, coenzyme A.
Paper: The Lipid Paradox as a Metabolic Checkpoint and Its Therapeutic Significance in Ameliorating the Associated Cardiovascular Risks in Rheumatoid Arthritis Patients. Tapan Behl, et al. Int J Mol Sci. 2020 Dec;21(24):9505. PMC7764917, F1
Pathway figure: Inflammatory portfolio in RA (rheumatoid arthritis) synovium and impaired metabolic processes
